C1b-C2b:*-*:C2b+C5a-C2b+C2c; C2b-C2c:*-C4a:C1a+C2b-C1a+C2b
KEGG reaction class RC01319 (atom-type changes at the reaction centre, the different atoms and the matched atoms)

Substrate-product pairs:
  2-Hydroxy-5-methyl-cis,cis-muconic semialdehyde / (4E)-2-Oxohexenoic acid

Reactions:
  2-Hydroxy-5-methyl-cis,cis-muconic semialdehyde + H2O <=> Formate + (4E)-2-Oxohexenoic acid (R05296)
